EFNB1-MAPT axon guidance signaling
KEGG network element N01858, Homo sapiens
Type: 

Definition
EFNB1 -> EPHB2 -> PI3K -> PIP3 -> AKT -| GSK3B -> MAPT == (TUBA+TUBB)

Steps
Step 1: EFNB1 activates EPHB2.
Step 2: EPHB2 activates PI3K (PIK3CA, PIK3CB, PIK3CD).
Step 3: PI3K leads to PIP3 (Phosphatidylinositol-3, 4, 5-trisphosphate).
Step 4: PIP3 activates AKT (AKT1, AKT2, AKT3).
Step 5: AKT inhibits GSK3B.
Step 6: GSK3B activates MAPT.
Step 7: MAPT forms a complex with (TUBA+TUBB) ((TUBA1A, TUBA1B, TUBA1C, TUBA3C, TUBA3D, TUBA3E, TUBA4A, TUBA8)+(TUBB, TUBB1, TUBB2A, TUBB2B, TUBB3, TUBB4A, TUBB4B, TUBB6, TUBB8)).

Metabolites
- Phosphatidylinositol-3,4,5-trisphosphate (C05981)

Genes
- EPHB2; EPH receptor B2 (GeneID 2048)
- PIK3CA; phosphatidylinositol-4,5-bisphosphate 3-kinase catalytic subunit alpha (GeneID 5290)
- PIK3CB; phosphatidylinositol-4,5-bisphosphate 3-kinase catalytic subunit beta (GeneID 5291)
- PIK3CD; phosphatidylinositol-4,5-bisphosphate 3-kinase catalytic subunit delta (GeneID 5293)
- AKT1; AKT serine/threonine kinase 1 (GeneID 207)
- AKT2; AKT serine/threonine kinase 2 (GeneID 208)
- AKT3; AKT serine/threonine kinase 3 (GeneID 10000)
- GSK3B; glycogen synthase kinase 3 beta (GeneID 2932)
- MAPT; microtubule associated protein tau (GeneID 4137)
- TUBA1A; tubulin alpha 1a (GeneID 7846)
- TUBA1B; tubulin alpha 1b (GeneID 10376)
- TUBA1C; tubulin alpha 1c (GeneID 84790)
- TUBA3C; tubulin alpha 3c (GeneID 7278)
- TUBA3D; tubulin alpha 3d (GeneID 113457)
- TUBA3E; tubulin alpha 3e (GeneID 112714)
- TUBA4A; tubulin alpha 4a (GeneID 7277)
- TUBA8; tubulin alpha 8 (GeneID 51807)
- TUBB; tubulin beta class I (GeneID 203068)
- TUBB1; tubulin beta 1 class VI (GeneID 81027)
- TUBB2A; tubulin beta 2A class IIa (GeneID 7280)
- TUBB2B; tubulin beta 2B class IIb (GeneID 347733)
- TUBB3; tubulin beta 3 class III (GeneID 10381)
- TUBB4A; tubulin beta 4A class IVa (GeneID 10382)
- TUBB4B; tubulin beta 4B class IVb (GeneID 10383)
- TUBB6; tubulin beta 6 class V (GeneID 84617)
- TUBB8; tubulin beta 8 class VIII (GeneID 347688)

References
- Sanchez-Huertas C and Herrera E. With the Permission of Microtubules: An Updated Overview on Microtubule Function During Axon Pathfinding.
- Jiang J et al. Stimulation of EphB2 attenuates tau phosphorylation through PI3K/Akt-mediated inactivation of glycogen synthase kinase-3beta.
- Zhang L et al. Roles and Mechanisms of Axon-Guidance Molecules in Alzheimer's Disease.
